pseudomonate C (cpd33724) in ModelSEED biochemistry

formula C26H43O8, charge -1, mass 483.621; SMILES C/C(=C\C(=O)OCCCCCCCCC(=O)[O-])C[C@@H]1OC[C@H](C/C=C/[C@@H](C)[C@H](C)O)[C@@H](O)[C@H]1O; InChIKey KKMHFUKZHJOMJL-WZLBZGCNSA-M

Synonyms: pseudomonic acid C

MetaCyc CPD-18977; ChEBI 142974

Consumed in:
- NADP + pseudomonate C <=> NADPH + H+ + deoxymupirocin F (rxn46866)
- ATP + CoA + pseudomonate C <=> PPi + AMP + pseudomonoyl-CoA C (rxn48265)